Relations of Homo sapiens ERAP1 in Comparative Toxicogenomics Database, through Pathway Commons
Gene-to-gene relations here were derived automatically, often by joining two papers through a shared chemical. They need not mean that one gene acts on the other.

ERAP1 has its expression controlled by NOG [PMID 27188386].
ERAP1 is affected by (+)-catechin [PMID 24763279]; 8-Br-cAMP [PMID 22079614]; BKM120 [PMID 36139627]; Bisphenol B [PMID 34186270]; CGP 52608 [PMID 28238834]; Copper [PMID 20971185]; all-trans-retinoic acid [PMID 33167477]; aristolochic acid A [PMID 33212167]; bisphenol A [PMID 34186270]; bisphenol F [PMID 34186270]; butanal [PMID 26079696]; cannabidiol [PMID 34122009]; cisplatin [PMID 27392435]; clozapine [PMID 34122009]; cobalt dichloride [PMID 22079246]; cyclosporin A [PMID 20106945, 27989131]; dorsomorphin [PMID 27188386]; doxorubicin [PMID 16404146]; entinostat [PMID 26272509, 27188386]; haloperidol [PMID 34122009]; ivermectin [PMID 32959892]; mercury dibromide [PMID 26272509, 27188386]; methylmercury chloride [PMID 28001369]; p-chloromercuribenzoic acid [PMID 26272509, 27188386]; panobinostat [PMID 26272509, 27188386].
ERAP1 is affected by phenylmercury acetate [PMID 26272509, 27188386]; potassium chromate [PMID 22714537]; sodium arsenite [PMID 28595984, 34032870]; sotorasib [PMID 36139627]; succimer [PMID 26378955]; sunitinib [PMID 31533062]; trametinib [PMID 36139627]; trichostatin A [PMID 24935251, 26272509, 27188386]; valproic acid [PMID 23179753, 24383497, 25192806, 25979313, 26272509, 27188386 and 1 more]; vorinostat [PMID 27188386].
ERAP1 is in a complex with RORA.